Reaction: GDP + a [protein]-3-O-alpha-L-fucosyl-L-serine + H(+) = GDP-beta-L-fucose + a [protein]-L-serine
Mass and charge balanced.

The same reaction in each source database:
- MetaCyc: GDP-beta-L-fucose + a [protein]-L-serine => GDP + a [protein]-3-O-alpha-L-fucosyl-L-serine + H+

Names: peptide-O-fucosyltransferase
EC numbers: 2.4.1.221 (peptide-O-fucosyltransferase)
Source identifiers: MetaCyc 2.4.1.221-RXN
MetaNetX MNXR115127
